Pathway: UDP-N-acetyl-alpha-D-glucosamine biosynthesis
Organism: Pseudomonas fluorescens (strain ATCC BAA-477 / NRRL B-23932 / Pf-5)

Class: Nucleotide-sugar biosynthesis

Sub-pathway: N-acetyl-alpha-D-glucosamine 1-phosphate from alpha-D-glucosamine 6-phosphate (route II)
Step 2 of 2: Bifunctional protein GlmU, gene glmU (PFL_6214), UniProt Q4K3B1, EC 2.7.7.23, 2.3.1.157
  alpha-D-glucosamine 1-phosphate + acetyl-CoA = N-acetyl-alpha-D-glucosamine 1-phosphate + CoA + H(+) [RHEA:13725]
  N-acetyl-alpha-D-glucosamine 1-phosphate + UTP + H(+) = UDP-N-acetyl-alpha-D-glucosamine + diphosphate [RHEA:13509]
  Cofactors: Mg(2+)
  Location: Cytoplasm
  Function: Catalyzes the last two sequential reactions in the de novo biosynthetic pathway for UDP-N-acetylglucosamine (UDP-GlcNAc). The C-terminal domain catalyzes the transfer of acetyl group from acetyl coenzyme A to glucosamine-1-phosphate (GlcN-1-P) to produce N-acetylglucosamine-1-phosphate (GlcNAc-1-P), which is converted into UDP-GlcNAc by the transfer of uridine 5-monophosphate (from uridine 5-triphosphate), a reaction catalyzed by the N-terminal domain.
  Evidence for the pathway: by sequence model

Sub-pathway: UDP-N-acetyl-alpha-D-glucosamine from N-acetyl-alpha-D-glucosamine 1-phosphate
Step 1 of 1: Bifunctional protein GlmU, gene glmU (PFL_6214), UniProt Q4K3B1, EC 2.7.7.23, 2.3.1.157
  alpha-D-glucosamine 1-phosphate + acetyl-CoA = N-acetyl-alpha-D-glucosamine 1-phosphate + CoA + H(+) [RHEA:13725]
  N-acetyl-alpha-D-glucosamine 1-phosphate + UTP + H(+) = UDP-N-acetyl-alpha-D-glucosamine + diphosphate [RHEA:13509]
  Cofactors: Mg(2+)
  Location: Cytoplasm
  Evidence for the pathway: by sequence model
